SLC22A11
Organism: Homo sapiens
Identifier: Q9NSA0
Protein name: Solute carrier family 22 member 11

Regulation collected from pathway and interaction resources:
NHERF1 (Na(+)/H(+) exchange regulatory cofactor NHE-RF1) activates SLC22A11 [HPRD, Wang; PMID 16236806]
Small molecules without a cited paper, each acts on SLC22A11: 126941 [CancerDrugsDB]
Binding partners, no direction known: PDZK1 [HINT, HPRD; PMID 15553237, 16236806]

Intercellular roles and location: cell surface, extracellular, plasma membrane, receptor, transmembrane, transporter